Organism: Homo sapiens
Assembly: Heterotetramer

Components:
RBX1 (E3 ubiquitin-protein ligase RBX1, UniProt P62877), 1 copy
SKP1 (S-phase kinase-associated protein 1, UniProt P63208), 1 copy
CUL1 (Cullin-1, UniProt Q13616), 1 copy
FBXO9 (F-box only protein 9, UniProt Q9UK97), 1 copy

EC: 2.3.2.32
PDB structures: 1LDJ
Evidence: biological system reconstruction evidence based on inference from background scientific knowledge used in manual assertion (ECO:0005547)
References: PMID 34445249, PMID 35025031, PMID 23263282, PMID 15520277

Complex: SCF E3 ubiquitin ligase complex, FBXO9 variant
Complex Portal accession: CPX-7922
Also called: SCF-FBXO9 complex; CRL1-FBXO9 complex; SCF-FBX9 complex

E3 ubiquitin ligase which catalyzes the transfer of ubiquitin from an E2 enzyme to a substrate bound to a substrate receptor by promoting the formation of an isopeptide bond between the Ub carboxy-terminus and specific lysine side chains on the substrate. SCF-FBXO9 target proteins include TELO2 (Q9Y4R8) and TTI1 (O43156) found in TORC1 (CPX-503) and TTT (CPX-6148) complexes thus limiting cell growth and protein translation

Properties: The cullin protein (CUL1) acts as an assembly factor that provides a scaffold for assembly of a RING box-domain protein (RBX1), the adaptor protein (SKP1) and a substrate receptor. CUL1 consists of an N-terminal helical region that adopts a long stalk-like structure and binds the SKP1-F box protein, and a C-terminal globular domain that binds RBX1. CUL1 binds the SKP1-F box protein complex through the N-terminal portion of its first cullin repeat interacting with both SKP1 and the F-box motif

Gene Ontology: regulation of TOR signaling (GO:0032006); SCF ubiquitin ligase complex (GO:0019005); SCF-dependent proteasomal ubiquitin-dependent protein catabolic process (GO:0031146); ubiquitin binding (GO:0043130); ubiquitin protein ligase activity (GO:0061630)